MNXR202104: reaction in the MetaNetX namespace

Reaction: H(+) + sulfate + a 1-O-alkyl-2-acyl-3-O-(beta-D-galactosyl)-sn-glycerol = a 1-O-alkyl-2-acyl-3-(beta-D-3-sulfogalactosyl)-sn-glycerol + H2O
Mass and charge balanced.

The same reaction in each source database:
- Rhea 74467: a 1-O-alkyl-2-acyl-3-(beta-D-3-sulfogalactosyl)-sn-glycerol + H2O = a 1-O-alkyl-2-acyl-3-O-(beta-D-galactosyl)-sn-glycerol + sulfate + H(+)
